Organism: Homo sapiens

Ligands in cell-cell communication lists:
- NTN1 (Netrin-1): listed by Baccin 2019 (via LIANA), CellChatDB v2, CellPhoneDB v5, CellTalkDB, Cellinker (via LIANA), ConnectomeDB2025, EMBRACE (via LIANA), LIANA consensus, LRdb, NicheNet v2, OmniPath ligrecextra, Ramilowski 2015, connectomeDB2020, iTALK; Netrin signalling; cell-cell contact; Signaling by Netrin; ligand-receptor; secreted ligand; literature supported; stimulation; PMID 22685302, 9126742, 26840727, 23599441
- GNAI2 (Guanine nucleotide-binding protein G(i) subunit alpha-2): listed by CellTalkDB, EMBRACE (via LIANA), LIANA consensus, LRdb, OmniPath ligrecextra, Ramilowski 2015, iTALK; putative; PMID 32196115
- FLRT1 (Leucine-rich repeat transmembrane protein FLRT1): listed by CellChatDB v2, Cellinker (via LIANA), ConnectomeDB2025, NicheNet v2; UNC5 signalling; cell-cell contact; inferred from the human pair; PMID 27091502, 21673655, 26633812
- FLRT2 (Leucine-rich repeat transmembrane protein FLRT2): listed by CellChatDB v2, Cellinker (via LIANA), ConnectomeDB2025, NicheNet v2; UNC5 signalling; cell-cell contact; inferred from the human pair; PMID 27091502, 21673655, 26633812, 28576770
- FLRT3 (Leucine-rich repeat transmembrane protein FLRT3): listed by CellChatDB v2, Cellinker (via LIANA), ConnectomeDB2025, NicheNet v2; UNC5 signalling; cell-cell contact; inferred from the human pair; PMID 27091502, 21673655, 26633812
- NTN4 (Netrin-4): listed by CellChatDB v2, CellPhoneDB v5, ConnectomeDB2025, OmniPath ligrecextra; Netrin signalling; cell-cell contact; Signaling by Netrin; ligand-receptor; PMID 31914695, 18719102
- GLG1 (Golgi apparatus protein 1): listed by Cellinker (via LIANA), NicheNet v2
- DSC2 (Desmocollin-2): listed by NicheNet v1; predicted
- DSG2 (Desmoglein-2): listed by NicheNet v1; predicted
- JAG2 (Protein jagged-2): listed by NicheNet v1; predicted
- NOTCH4 (Neurogenic locus notch homolog protein 4): listed by Cellinker (via LIANA)
- NTN3 (Netrin-3): listed by ConnectomeDB2025; inferred from the human pair; PMID 10366627
- PCDH7 (Protocadherin-7): listed by NicheNet v1; predicted

Receptor: UNC5B
Protein name: Netrin receptor UNC5B